An engineered T-cell proliferation regulatory system utilizing a synthetic RNA device to achieve drug-mediated modulation of cell signaling and proliferation
Genetic control of mammalian T-cell proliferation with synthetic RNA regulatory systems. Yvonne Y. Chen, et al. Proc Natl Acad Sci U S A. 2010 May 11;107(19):8531-8536. PMC2889348, Fig. 1

An engineered T-cell proliferation regulatory system utilizing a synthetic RNA device to achieve drug-mediated modulation of cell signaling and proliferation. (A) The common γ-chain T-cell proliferation pathway and integration of a synthetic controller targeted to the upstream signaling events. (B) An engineered T-cell proliferation regulatory system on the basis of programmable drug-mediated regulation of cytokine expression from a synthetic ribozyme switch. Ribozyme color scheme is as described in ref. .

Text mining of the figure suggests these Homo sapiens genes: STAT3, STAT2, JAK3, STAT5A, JAK1, TYK2, STAT1, STAT4, STAT6, JAK2, STAT5B
